Type: protein
Organism: Homo sapiens

Targets:
- [this protein] up-regulates Neurite_outgrowth (phenotype) (indirect). PMID 25492866
- [this protein] up-regulates Synaptic_vesicle_exocytosis (phenotype) (indirect). PMID 20360680
- [this protein] up-regulates the activity of VPS13B by binding. PMID 25492866
- [this protein] down-regulates the activity of VPS13B by binding. PMID 25492866

Regulator: RAB6B
Identifier: Q9NRW1
Protein name: Ras-related protein Rab-6B